superpathway of TCA cycle and glyoxylate cycle

Organism: Saccharomyces cerevisiae S288C
Source: YeastPathways SGD 22.5

Steps:
[glyoxylate cycle]
1. cis-aconitate + H2O <=> D-threo-isocitrate (EC 4.2.1.3; ACONITATEHYDR-RXN)
   enzyme: aconitate hydratase, encoded by ACO1 (YLR304C), ACO2 (YJL200C)
   follows step 6
2. D-threo-isocitrate => glyoxylate + succinate (EC 4.1.3.1; ISOCIT-CLEAV-RXN)
   enzyme: isocitrate lyase, encoded by ICL1 (YER065C)
3. acetyl-CoA + H2O + glyoxylate => H+ + (S)-malate + coenzyme A (EC 2.3.3.9; MALSYN-RXN)
   enzyme: malate synthase, encoded by MLS1 (YNL117W); evidence: experimental, PMID 1454530
   enzyme: malate synthase, encoded by DAL7 (YIR031C); evidence: experimental, PMID 8462696
4. (S)-malate + NAD+ <=> oxaloacetate + NADH + H+ (EC 1.1.1.37; MALATE-DEH-RXN)
   enzyme: peroxisome malate dehydrogenase, encoded by MDH3 (YDL078C)
   enzyme: mitochondrial malate dehydrogenase, encoded by MDH1 (YKL085W)
   enzyme: cytosolic malate dehydrogenase, encoded by MDH2 (YOL126C)
5. oxaloacetate + acetyl-CoA + H2O => H+ + citrate + coenzyme A (EC 2.3.3.3, 2.3.3.16, 2.3.3.1; CITSYN-RXN)
   enzyme: citrate synthase, encoded by CIT2 (YCR005C), CIT3 (YPR001W), CIT1 (YNR001C)
6. citrate <=> cis-aconitate + H2O (EC 4.2.1.3; ACONITATEDEHYDR-RXN)
   enzyme: aconitate hydratase, encoded by ACO1 (YLR304C), ACO2 (YJL200C)
[TCA cycle, aerobic respiration]
7. succinyl-CoA + ADP + phosphate <=> succinate + coenzyme A + ATP (EC 6.2.1.5; SUCCCOASYN-RXN)
   enzyme: succinyl-CoA ligase, encoded by LSC1 (YOR142W) + LSC2 (YGR244C)
   follows step 12
8. a ubiquinone + succinate [in] => a ubiquinol + fumarate [in] (EC 1.3.5.1; SUCCINATE-DEHYDROGENASE-UBIQUINONE-RXN; location: inner membrane (sensu Gram-negative Bacteria))
9. fumarate + H2O <=> (S)-malate (EC 4.2.1.2; FUMHYDR-RXN)
   enzyme: fumarate hydralase, encoded by FUM1 (YPL262W)
10. hydrogencarbonate + pyruvate + ATP => H+ + oxaloacetate + ADP + phosphate (EC 6.4.1.1; PYRUVATE-CARBOXYLASE-RXN)
   enzyme: pyruvate carboxylase, encoded by PYC2 (YBR218C), PYC1 (YGL062W)
11. NAD+ + D-threo-isocitrate => 2-oxoglutarate + NADH + CO2 (EC 1.1.1.286, 1.1.1.41; ISOCITRATE-DEHYDROGENASE-NAD+-RXN)
   enzyme: isocitrate dehydrogenase, encoded by IDH1 (YNL037C) + IDH2 (YOR136W); evidence: experimental, PMID 2198251
   follows step 12, 1
12. 2-oxoglutarate + coenzyme A + NAD+ => succinyl-CoA + CO2 + NADH (EC 1.2.1.105; 2OXOGLUTARATEDEH-RXN)
   enzyme: 2-ketoglutarate dehydrogenase complex, encoded by LPD1 (YFL018C) + KGD1 (YIL125W) + KGD2 (YDR148C)

Genes (27): ACO1, ACO2, ICL1, MLS1, DAL7, MDH3, MDH1, MDH2, CIT2, CIT3, CIT1, LSC1, LSC2, FUM1, PYC2, PYC1, IDH1, IDH2, LPD1, KGD1, KGD2, SDH1, SDH4, SDH3, SDH2, SDH9, MAE1

Identifier: PWY3O-94
Pathway class: TCA cycle
Sub-pathways: glyoxylate cycle; TCA cycle, aerobic respiration
References: PMID 12455685, 20889721, 23966945, 1551398, 1454530

Summary:
The tricarboxylic acid (TCA) cycle is a catabolic pathway that functions to generate energy and reduced cofactors from the oxidative decarboxylation of acetyl (C2) units. It occupies a central role in the metabolism of aerobic organisms, enabling the production of energy from carbohydrates, fatty acids, amino acids, and potentially any other molecule that can be converted or broken down to acetyl-CoA. In addition to its role in catabolism, the TCA cycle can also serve a biosynthetic role, as several intermediates in the pathway (e.g. oxaloacetate, succinate) provide carbon for the synthesis of amino acids or other biological compounds.

The glyoxylate cycle is similar to the TCA cycle in that both pathways share the same initial steps, namely the conversion of oxaloacetate and acetyl-CoA to the six-carbon molecule isocitrate. Here the pathways diverge- instead of catalyzing the decarboxylation of isocitrate, the glyoxylate cycle catalyzes the cleavage of isocitrate to the 4-carbon molecule succinate and the 2-carbon molecule glyoxylate. Glyoxylate is then condensed with another molecule of acetyl-CoA to form the 4-carbon molecule malate. These two steps are catalyzed by isocitrate lyase and malate synthase, respectively. Malate can then be converted back to oxaloacetate for another round through the pathway. Ultimately, the glyoxylate cycle leads to the net condensation of acetyl units into 4-carbon molecules, whereas the TCA cycle results in the net dissimilation of acetyl carbons as CO2.

The existence of both pathways in S. cerevisiae enables this organism to utilize acetyl units not only for energy (via the TCA cycle), but also for the synthesis of 4-carbon precursors (via the glyoxylate cycle). Consequently, S. cerevisiae is able to use C2 carbon sources (e.g. ethanol, acetate) and fatty acids as sole sources of carbon. The key enzymes of the glyoxylate cycle- isocitrate lyase and malate synthase- are encoded in S. cerevisiae by ICL1 and MLS1, respectively. Both ICL1 and MLS1 are highly induced by ethanol, acetate, and fatty acids; furthermore, disruption of either gene results in a growth defect on these carbon sources. Whereas the TCA cycle exists in virtually all aerobic organisms, the glyoxylate cycle is unique to plants, fungi, and other microorganisms such as E. coli.

References: [PMID 20889721][PMID 23966945][PMID 1551398][PMID 1454530]
